Organism: Escherichia coli K-12 MG1655
General function: plasma membrane

Gene Ontology
Function: integral component of membrane; plasma membrane

Protein: UPF0283 membrane protein YcjF (ycjF, b1322, UniProt P0A8R7)